Regulator: CCT129202
Type: chemical
Organism: Homo sapiens
Identifier: CID:16202152

Targets:
1. CCT129202 (chemical) down-regulates AURKA by chemical inhibition. Other
2. CCT129202 (chemical) down-regulates AURKB by chemical inhibition. Other
3. CCT129202 (chemical) down-regulates AURKC by chemical inhibition. Other